asparagine degradation
GO-CAM causal activity model. Organism: Saccharomyces cerevisiae S288C.

Activities:
1. asparaginase activity, enabled by ASP1 [GO_REF:0000123]
   water + L-asparagine zwitterion => ammonium + L-aspartate(1-) [GO_REF:0000123]
   occurs in: cytosol [GO_REF:0000123]
   part of: L-asparagine catabolic process [GO_REF:0000123]

2. asparaginase activity, enabled by ASP3-1 [GO_REF:0000123]
   water + L-asparagine zwitterion => L-aspartate(1-) + ammonium [GO_REF:0000123]
   occurs in: cytosol [GO_REF:0000123]
   part of: L-asparagine catabolic process [GO_REF:0000123]

3. asparaginase activity, enabled by ASP3-2 [GO_REF:0000123]
   water + L-asparagine zwitterion => L-aspartate(1-) + ammonium [GO_REF:0000123]
   occurs in: cytosol [GO_REF:0000123]
   part of: L-asparagine catabolic process [GO_REF:0000123]

4. asparaginase activity, enabled by ASP3-4 [GO_REF:0000123]
   water + L-asparagine zwitterion => L-aspartate(1-) + ammonium [GO_REF:0000123]
   occurs in: cytosol [GO_REF:0000123]
   part of: L-asparagine catabolic process [GO_REF:0000123]

5. asparaginase activity, enabled by ASP3-3 [GO_REF:0000123]
   water + L-asparagine zwitterion => L-aspartate(1-) + ammonium [GO_REF:0000123]
   occurs in: cytosol [GO_REF:0000123]
   part of: L-asparagine catabolic process [GO_REF:0000123]

6. L-aspartate:2-oxoglutarate transaminase activity, enabled by AAT2 [GO_REF:0000123]
   L-aspartate(1-) + 2-oxoglutarate(2-) => L-glutamate(1-) + oxaloacetate(2-) [GO_REF:0000123]
   occurs in: cytosol [GO_REF:0000123]
   part of: L-asparagine catabolic process [GO_REF:0000123]

7. L-aspartate:2-oxoglutarate transaminase activity, enabled by AAT1 [GO_REF:0000123]
   2-oxoglutarate(2-) + L-aspartate(1-) => oxaloacetate(2-) + L-glutamate(1-) [GO_REF:0000123]
   occurs in: cytosol [GO_REF:0000123]
   part of: L-asparagine catabolic process [GO_REF:0000123]

Gene products: AAT1, AAT2, ASP1, ASP3-1, ASP3-2, ASP3-3, ASP3-4